Organism: Homo sapiens

Regulation collected from pathway and interaction resources:
1. [this gene product] ([this gene product]) acts on [this gene product] [dbPTM; PMID 18220336, 18691976]
2. PRKCA (Protein kinase C alpha type) activates [this gene product] [HPRD, KEGG, Kinexus, PhosphoSite, iPTMnet, phosphoELM; PMID 16198087]
3. Signalling regulators without a cited paper, each activates [this gene product]: ABL1 [KEGG, KEGG-MEDICUS]; ABL2 [KEGG-MEDICUS]; LPCAT4 [Wang]; PLD1, PRKACA, PRKCD, RAP1A, TERF2IP [KEGG]
4. AR (Androgen receptor) induces transcription of [this gene product] [ExTRI, HTRIdb; PMID 20813663, 20610535]
5. Small molecules without a cited paper, each acts on [this gene product]: 123631, 5330286, 9829523 [CancerDrugsDB]
6. Phosphorylation at Ser731 by PRKCA [HPRD, KEA, PhosphoSite, phosphoELM; PMID 16198087]
7. Binding partners, no direction known: IKBKG [InnateDB, Lit-BM-17; PMID 20098747]; VAMP2 [HPRD, IntAct, Lit-BM-17, SPIKE; PMID 17196367]

Intercellular roles and location: intracellular, receptor

Target: PRKD3
Identifier: O94806
Protein name: Serine/threonine-protein kinase D3